A biosynthetic gene cluster
Organism: Pseudomonas fluorescens WH6 (NCBI taxon 746360)
Biosynthetic class: other
Locus: CM001025.1, positions 5551843-5565594
Annotation: completeness unknown, quality questionable.

Genes, in cluster order
tam (PFWH6_5247, EFQ61004.1; 253 aa, - strand): trans-aconitate 2-methyltransferase. predicted role: biosynthetic, additional; EC 2.1.1.144
ydcR (PFWH6_5248, EFQ61005.1; 484 aa, - strand): transcriptional regulator, GntR family. predicted role: biosynthetic, additional; domain order Aminotran_1_2
PFWH6_5249 (EFQ61006.1; 335 aa, + strand): hypothetical protein
PFWH6_5250 (EFQ61007.1; 37 aa, + strand): hypothetical protein
PFWH6_5251 (EFQ61008.1; 714 aa, + strand): hypothetical protein
strB1 (PFWH6_5252, EFQ61009.1; 347 aa, + strand): Inosamine-phosphate amidinotransferase 1
yfiK (PFWH6_5253, EFQ61010.1; 207 aa, + strand): transporter, LysE family. predicted role: transport
PFWH6_5254 (EFQ61011.1; 613 aa, + strand): carbamoyl transferase of the NodU/CmcH family. predicted role: biosynthetic, additional; domains Carbam_trans_N; EC 2.1.3.-
PFWH6_5255 (EFQ61012.1; 47 aa, + strand): hypothetical protein
PFWH6_5256 (EFQ61013.1; 439 aa, + strand): hypothetical protein. predicted role: biosynthetic, additional; domain order Aminotran_3
PFWH6_5257 (EFQ61014.1; 200 aa, + strand): hypothetical protein. predicted role: biosynthetic, additional
yahN (PFWH6_5258, EFQ61015.1; 209 aa, + strand): threonine efflux protein. predicted role: transport
yfiK (PFWH6_5259, EFQ61016.1; 203 aa, + strand): transporter, LysE family. predicted role: transport
ssb (PFWH6_5260, EFQ61017.1; 171 aa, - strand): single-strand DNA-binding protein

References: PMID 28270265, doi:10.1111/j.1365-2672.2011.05098.x, doi:10.1371/journal.pone.0200481, doi:10.1021/np1004856

This cluster makes 4-formylaminooxyvinylglycine (MIBiG BGC0001488).

Compounds
4-formylaminooxyvinylglycine: C5H8N2O4, 160.0484 Da; SMILES N[C@@H](\C=C\ONC=O)C(O)=O; bioactivity: antibacterial, phytotoxic; database ids npatlas:NPA018485